A human signalling or metabolic network element (an asterisk marks a variant)

Definition:
KCNJ5* -> Na+ -> (CACNA1D,CACNA1H) -> Ca2+ -> CALM -> CAMK -> CREB => CYP11B2 -> Aldosterone

Steps:
Step 1: KCNJ5* leads to Na+ (Sodium cation).
Step 2: Na+ activates (CACNA1D,CACNA1H).
Step 3: (CACNA1D,CACNA1H) leads to Ca2+ (Calcium cation).
Step 4: Ca2+ activates CALM (CALM1, CALM2, CALM3).
Step 5: CALM activates CAMK (CAMK1, CAMK1D, CAMK1G, CAMK2A, CAMK2B, CAMK2D, CAMK2G, CAMK4).
Step 6: CAMK activates CREB (CREB3, CREB1, ATF2, ATF6B, CREB3L4, ATF4, CREB3L2, CREB3L3, CREB3L1, CREB5).
Step 7: CREB induces expression of CYP11B2.
Step 8: CYP11B2 leads to Aldosterone.

Variants:
* 3762v1 (KCNJ5*)  KCNJ5 mutation

Metabolites:
* Sodium cation (C01330)
* Calcium cation (C00076)
* Aldosterone (C01780)

Genes:
* KCNJ5; potassium voltage-gated channel subfamily J member 5 (GeneID 3762)
* CACNA1D; calcium voltage-gated channel subunit alpha1 D (GeneID 776)
* CACNA1H; calcium voltage-gated channel subunit alpha1 H (GeneID 8912)
* CALM1; calmodulin 1 (GeneID 801)
* CALM2; calmodulin 2 (GeneID 805)
* CALM3; calmodulin 3 (GeneID 808)
* CAMK1; calcium/calmodulin dependent protein kinase I (GeneID 8536)
* CAMK1D; calcium/calmodulin dependent protein kinase ID (GeneID 57118)
* CAMK1G; calcium/calmodulin dependent protein kinase IG (GeneID 57172)
* CAMK2A; calcium/calmodulin dependent protein kinase II alpha (GeneID 815)
* CAMK2B; calcium/calmodulin dependent protein kinase II beta (GeneID 816)
* CAMK2D; calcium/calmodulin dependent protein kinase II delta (GeneID 817)
* CAMK2G; calcium/calmodulin dependent protein kinase II gamma (GeneID 818)
* CAMK4; calcium/calmodulin dependent protein kinase IV (GeneID 814)
* CREB3; cAMP responsive element binding protein 3 (GeneID 10488)
* CREB1; cAMP responsive element binding protein 1 (GeneID 1385)
* ATF2; activating transcription factor 2 (GeneID 1386)
* ATF6B; activating transcription factor 6 beta (GeneID 1388)
* CREB3L4; cAMP responsive element binding protein 3 like 4 (GeneID 148327)
* ATF4; activating transcription factor 4 (GeneID 468)
* CREB3L2; cAMP responsive element binding protein 3 like 2 (GeneID 64764)
* CREB3L3; cAMP responsive element binding protein 3 like 3 (GeneID 84699)
* CREB3L1; cAMP responsive element binding protein 3 like 1 (GeneID 90993)
* CREB5; cAMP responsive element binding protein 5 (GeneID 9586)
* CYP11B2; cytochrome P450 family 11 subfamily B member 2 (GeneID 1585)

This network is Mutation-activated KCNJ5 to angiotensin-aldosterone signaling pathway.
KEGG network element N00303, Homo sapiens
Type: Variant

Network maps:
* Renin-angiotensin-aldosterone signaling (nt06316)

Diseases:
* Primary aldosteronism (H01603)

References:
* Al-Salameh A et al. Overview of the genetic determinants of primary aldosteronism. Appl Clin Genet 7:67-79 (2014) doi:10.2147/TACG.S45620
* Zennaro MC et al. Integrating genetics and genomics in primary aldosteronism. Hypertension 60:580-8 (2012) doi:10.1161/HYPERTENSIONAHA.111.188250
* El Ghorayeb N et al. Role of ACTH and Other Hormones in the Regulation of Aldosterone Production in Primary Aldosteronism. Front Endocrinol (Lausanne) 7:72 (2016) doi:10.3389/fendo.2016.00072
* Fernandes-Rosa FL et al. Somatic and inherited mutations in primary aldosteronism. J Mol Endocrinol 59:R47-R63 (2017) doi:10.1530/JME-17-0035
